Caption: The cholesterol biosynthesis pathway. (1) Thiolases or acetyl-coenzyme A acetyltransferases, (2) hydroxy-3-methylglutaryl-CoA synthase, (3) hydroxy-3-methylglutaryl-CoA reductase, (4) mevalonate-3-kinase or me- valonate-5-kinase, (5) mevalonate-3-phosphate-5-kinase or phosphomevalonate kinase, (6) mevalonate-5-phosphate decarboxylase, (7) mevalonate pyrophosphate decarboxylase, (8) isopentenyl phosphate kinase, (9) isopentenyl pyrophosphate isomerase, (10) farnesyl-diphosphate synthase, (11) squalene synthase, or FDFT1, (12) squalene monooxygenase or squalene epoxidase. There are 19 reactions, including multiple demethylations, desaturations, isomerizations, and reductions []
Paper: Raman spectroscopy biochemical characterisation of bladder cancer cisplatin resistance regulated by FDFT1: a review. M. Kanmalar, et al. Cell Mol Biol Lett. 2022;27:9. PMC8903573, F2
Pathway figure: Raman spectroscopy biochemical characterisation of bladder cancer cisplatin resistance regulated by FDFT1: a review
